# CDK3 (cyclin dependent kinase 3)

Organism: Homo sapiens
Source: iPTMnet

Substrates (phosphorylation sites) (8):
- ATF1 (activating transcription factor 1): S63 (neXtProt); S63 (SIGNOR); S63 (UniProt); PMID 18794154
- CABLES1 (Cdk5 and Abl enzyme substrate 1): S48 (HPRD); S313 (SIGNOR); PMID 11733001, 18691976
- CDK3 (cyclin dependent kinase 3): S207 (HPRD); T14 (HPRD); T160 (HPRD); Y15 (HPRD); Y19 (HPRD); PMID 17192257, 16964243, 17287340, 18669648, 19651622, 19664995, 19901323, 18691976, 20230923, 17016520, 18491316, 18707149
- JUN (Jun proto-oncogene, AP-1 transcription factor subunit): S63 (neXtProt); S73 (neXtProt); S63 (SIGNOR); S73 (SIGNOR); PMID 19118012
- KIR3DL1 (killer cell immunoglobulin like receptor, three Ig domains and long cytoplasmic tail 1): S296 (HPRD); PMID 11733001
- LIN9 (lin-9 DREAM MuvB core complex component): T96 (SIGNOR); PMID 24475316
- RB1 (RB transcriptional corepressor 1): S811 (SIGNOR); S807 (UniProt); S811 (UniProt); PMID 15084261
- TFCP2 (transcription factor CP2): S309 (SIGNOR); PMID 19237534
